MNXR133180: chitin deacetylase

Reaction: beta-1,4-Penta-(N-acetyl-D-glucosamine) + H2O = beta-1,4-Tetra-(N-acetyl-D-glucosaminyl)-D-glucosamine + acetate
Not balanced or not checked.
EC numbers: 3.5.1.41 (chitin deacetylase)

The same reaction in each source database:
- SABIO-RK 7090: H2O + beta-1,4-Penta-(N-acetyl-D-glucosamine) = Acetate + beta-1,4-Tetra-(N-acetyl-D-glucosaminyl)-D-glucosamine
